Reactions with no subsystem in Yarrowia lipolytica (part 2 of 6)
Subsystem of OptFlux repository model iNL895, a genome-scale metabolic model of Yarrowia lipolytica. It holds 1296 reactions and 631 genes.

197. glycinamide ribonucleotide transformylase
   formate + ATP + 5-phospho-ribosyl-glycineamide <=> ADP + phosphate + 5'-phosphoribosyl-N-formylglycineamide  (cytoplasm)
   Genes: YALI0B23188g

198. 5'-phosphoribosylformyl glycinamidine synthetase
   ATP + L-glutamine + 5'-phosphoribosyl-N-formylglycineamide + H2O => 5'-phosphoribosyl-N-formylglycineamidine + ADP + H+ + L-glutamate + phosphate  (cytoplasm)
   Genes: YALI0F30019g

199. phopshoribosylaminoimidazole synthetase
   5'-phosphoribosyl-N-formylglycineamidine + ATP => 5'-phosphoribosyl-5-aminoimidazole + ADP + 2 H+ + phosphate  (cytoplasm)
   Genes: YALI0F21010g

200. 4-amino-5-hydroxymethyl-2-methylpyrimidine synthetase
   5'-phosphoribosyl-5-aminoimidazole + 2 H+ => 4-amino-5-hydroxymethyl-2-methylpyrimidine + glycolaldehyde + phosphate  (cytoplasm)
   Evidence: PMID 18846089

201. hydroxymethylpyrimidine kinase (ATP)
   4-amino-5-hydroxymethyl-2-methylpyrimidine + ATP => 4-amino-2-methyl-5-phosphomethylpyrimidine + ADP + H+  (cytoplasm)
   Genes: YALI0E04224g

202. phosphomethylpyrimidine kinase
   4-amino-2-methyl-5-phosphomethylpyrimidine + ATP => 4-amino-2-methyl-5-diphosphomethylpyrimidine + ADP  (cytoplasm)
   Genes: YALI0E04224g

203. thiamine-phosphate diphosphorylase
   4-amino-2-methyl-5-diphosphomethylpyrimidine + 4-methyl-5-(2-phosphonooxyethyl)thiazole + H+ => pyrophosphate + thiamine(1+) monophosphate  (cytoplasm)
   Genes: YALI0C15554g

204. thiamin phosphatase
   thiamine(1+) monophosphate + H2O => phosphate + thiamine(1+)  (cytoplasm)
   Evidence: PMID 18846089

205. thiaminase
   thiamine(1+) + H2O => 4-amino-5-hydroxymethyl-2-methylpyrimidine + 5-(2-hydroxyethyl)-4-methylthiazole + H+  (cytoplasm)
   Evidence: PMID 18846089

206. hydroxyethylthiazole kinase
   5-(2-hydroxyethyl)-4-methylthiazole + ATP => 4-methyl-5-(2-phosphonooxyethyl)thiazole + ADP + H+  (cytoplasm)
   Genes: YALI0C15554g

207. thiamine diphosphokinase
   ATP + thiamine(1+) => AMP + H+ + thiamine(1+) diphosphate(1-)  (cytoplasm)
   Genes: YALI0E21351g

208. thiamine-diphosphate kinase
   ATP + thiamine(1+) diphosphate(1-) => ADP + thiamine(1+) triphosphate  (cytoplasm)
   Genes: YALI0E21351g

209. thiamine-phosphate kinase
   ATP + thiamine(1+) monophosphate <=> ADP + thiamine(1+) diphosphate(1-)  (cytoplasm)
   Evidence: PMID 18846089

210. phosphoribosylaminoimidazole-carboxylase
   5'-phosphoribosyl-5-aminoimidazole + CO2 <=> phosphoribosyl-carboxy-aminoimidazole + H+  (cytoplasm)
   Genes: YALI0B23188g

211. phosphoribosyl amino imidazolesuccinocarbozamide synthetase
   phosphoribosyl-carboxy-aminoimidazole + ATP + L-aspartate <=> 5'-phosphoribosyl-4-(N-succinocarboxamide)-5-aminoimidazole + ADP + H+ + phosphate  (cytoplasm)
   Genes: YALI0E33033g

212. 2-aminoadipate transaminase
   2-oxoadipic acid + L-glutamate <=> 2-oxoglutarate + L-2-aminoadipate(2-)  (cytoplasm)
   Evidence: PMID 10714900

213. 4-aminobutyrate transaminase
   2-oxoglutarate + gamma-aminobutyrate => L-glutamate + succinic semialdehyde  (cytoplasm)
   Genes: YALI0E18238g

214. 2-keto-4-methylthiobutyrate transamination
   4-methylthio-2-oxobutanoate + L-glutamate => 2-oxoglutarate + L-methionine  (cytoplasm)
   Evidence: PMID 14506228

215. aspartate transaminase
   2-oxoglutarate + L-aspartate <=> L-glutamate + oxaloacetate(2-)  (cytoplasm)
   Genes: YALI0F29337g

216. dihydrofolate synthase
   7,8-dihydropteroate + ATP + L-glutamate => ADP + dihydrofolic acid + H+ + phosphate  (cytoplasm)
   Genes: YALI0A10032g

217. dihydrofolate reductase
   dihydrofolic acid + H+ + NADPH => THF + NADP(+)  (cytoplasm)
   Genes: YALI0C12771g

218. 5,6,7,8-tetrahydrofolate:NAD+ oxidoreductase
   THF + 2 NAD <=> folic acid + 2 NADH + 2 H+  (cytoplasm)
   Genes: YALI0C12771g

219. dihydrofolate:NADP+ oxidoreductase
   dihydrofolic acid + NADP(+) <=> folic acid + NADPH + H+  (cytoplasm)
   Genes: YALI0C12771g

220. tetrahydrofolate:L-glutamate gamma-ligase (ADP-forming)
   THF + ATP + L-glutamate <=> 5,6,7,8-tetrahydrofolyl-L-glutamic acid + ADP + H+ + phosphate  (cytoplasm)
   Genes: YALI0A10032g or YALI0E24497g

221. glycerol dehydrogenase (NADP-dependent)
   glycerol + NADP(+) => glycerone + H+ + NADPH  (cytoplasm)
   Genes: YALI0E18348g or YALI0C00319g or YALI0F18590g or YALI0F06974g or YALI0B21780g or YALI0D04092g or YALI0A15906g or YALI0C09119g or YALI0D07634g or YALI0A19910g or YALI0B07117g

222. dihydroxyacetone kinase
   ATP + glycerone => ADP + dihydroxyacetone phosphate + H+  (cytoplasm)
   Genes: YALI0F09273g or YALI0F01606g or YALI0E20691g

223. D-fructose 1-phosphate D-glyceraldehyde-3-phosphate-lyase
   D-fructose 1-phosphate <=> D-glyceraldehyde + dihydroxyacetone phosphate  (cytoplasm)
   Genes: YALI0E26004g

224. alcohol dehydrogenase (glycerol, NADP)
   D-glyceraldehyde + H+ + NADPH => glycerol + NADP(+)  (cytoplasm)
   Genes: YALI0E18348g or YALI0C00319g or YALI0F18590g or YALI0F06974g or YALI0B21780g or YALI0D04092g or YALI0A15906g or YALI0C13508g or YALI0C09119g or YALI0D07634g or YALI0B07117g or YALI0B15268g or YALI0A19910g

225. glycerol kinase
   ATP + glycerol => ADP + H+ + glycerol 3-phosphate  (cytoplasm)
   Genes: YALI0F00484g

226. hydroxymethylglutaryl CoA reductase
   (R)-mevalonate + CoA + 2 NADP(+) <=> 3-hydroxy-3-methylglutaryl-CoA + 2 H+ + 2 NADPH  (cytoplasm)
   Genes: YALI0E04807g

227. isocitrate dehydrogenase (NADP)
   isocitrate(3-) + NADP(+) => 2-oxoglutarate + CO2 + NADPH  (cytoplasm)
   Genes: YALI0F04095g

228. glutamate dehydrogenase (NADP)
   2-oxoglutarate + ammonium + H+ + NADPH => L-glutamate + NADP(+) + H2O  (cytoplasm)
   Genes: YALI0F17820g

229. gamma-glutamylcysteine synthetase
   ATP + L-cysteine + L-glutamate => ADP + H+ + L-gamma-glutamyl-L-cysteine + phosphate  (cytoplasm)
   Genes: YALI0E30129g

230. glutathione synthetase
   ATP + L-glycine + L-gamma-glutamyl-L-cysteine => ADP + glutathione + H+ + phosphate  (cytoplasm)
   Genes: YALI0C17831g

231. formaldehyde dehydrogenase
   formaldehyde + glutathione + NAD <=> H+ + NADH + S-formylglutathione  (cytoplasm)
   Genes: YALI0F09603g

232. g-glutamyltransferase
   glutathione + L-alanine => L-cysteinylglycine + L-gamma-glutamyl-L-alanine  (cytoplasm)
   Genes: YALI0C11363g

233. glutathione peridoxase
   2 glutathione + hydrogen peroxide <=> glutathione disulfide + 2 H2O  (cytoplasm)
   Genes: YALI0C05467g or YALI0E02310g

234. glutathione oxidoreductase
   glutathione disulfide + H+ + NADPH => 2 glutathione + NADP(+)  (cytoplasm)
   Genes: (YALI0B13398g or YALI0C05467g) and YALI0E18029g

235. lactoylglutathione lyase
   glutathione + methylglyoxal => (R)-S-lactoylglutathione  (cytoplasm)
   Genes: YALI0E24057g

236. hydroxyacylglutathione hydrolase
   (R)-S-lactoylglutathione + H2O => (R)-lactate + glutathione + H+  (cytoplasm)
   Genes: YALI0D06974g

237. L-allo-threonine dehydrogenase
   L-allothreonine + NADP(+) <=> H+ + L-2-amino-3-oxobutanoate + NADPH  (cytoplasm)
   Genes: YALI0C07414g

238. glycine C-acetyltransferase
   CoA + L-2-amino-3-oxobutanoate => acetyl-CoA + L-glycine  (cytoplasm)
   Evidence: PMID 3086094

239. carnitine O-acetyltransferase
   (R)-carnitine + acetyl-CoA <=> CoA + O-acetylcarnitine  (cytoplasm)
   Genes: YALI0F21197g

240. diamine transaminase
   acetyl-CoA + spermine => CoA + H+ + N(1)-acetylspermine  (cytoplasm)
   Evidence: PMID 18846089

241. poylamine oxidase
   N(1)-acetylspermine + oxygen + H2O => 3-aminopropanal + hydrogen peroxide + N(1)-acetylspermidine  (cytoplasm)
   Genes: YALI0B23430g

242. aldehyde dehydrogenase (3-aminopropanal, NAD)
   3-aminopropanal + NAD + H2O => beta-alanine + 2 H+ + NADH  (cytoplasm)
   Genes: YALI0B01298g

243. polyamine oxidase
   N(1)-acetylspermidine + oxygen + H2O => 3-aminopropanal + hydrogen peroxide + N-acetylputrescine  (cytoplasm)
   Genes: YALI0B23430g

244. N-acetylputrescine: oxygen oxireductase (deaminating)
   N-acetylputrescine + oxygen + H2O => 4-acetamidobutanal + ammonium + hydrogen peroxide  (cytoplasm)
   Evidence: PMID 18846089

245. N4-acetylaminobutanal:NAD+ oxidoreductase
   4-acetamidobutanal + NAD + H2O => 4-acetamidobutanoate + 2 H+ + NADH  (cytoplasm)
   Evidence: PMID 18846089

246. 4-acetamidobutyrate deacetylase
   4-acetamidobutanoate + H2O => acetate + gamma-aminobutyrate  (cytoplasm)
   Evidence: PMID 18846089

247. acetyl-CoA synthetase
   acetate + ATP + CoA => acetyl-CoA + AMP + pyrophosphate  (cytoplasm)
   Genes: YALI0F05962g

248. fatty acid synthase (n-C8:0), lumped reaction
   acetyl-CoA + 8 H+ + 3 malonyl-CoA + 6 NADPH => 3 CO2 + 4 CoA + 6 NADP(+) + octanoate + 2 H2O  (cytoplasm)
   Genes: YALI0E23185g and YALI0B15059g and YALI0C11407g and YALI0B19382g

249. L-serine dehydrogenase
   L-serine + NADP(+) <=> H+ + L-alpha-formylglycine + NADPH  (cytoplasm)
   Genes: YALI0C07414g

250. methylenetetrahydrofolate dehydrogenase (NADP)
   5,10-methylenetetrahydrofolate(2-) + NADP(+) <=> 5,10-methenyl-THF + NADPH  (cytoplasm)
   Genes: YALI0F30745g or YALI0E01056g

251. NADP phosphatase
   NADP(+) + H2O => NAD + phosphate  (cytoplasm)
   Evidence: PMID 18846089

252. prephenate dehydrogenase (NADP)
   NADP(+) + prephenate(2-) => 3-(4-hydroxyphenyl)pyruvate + CO2 + NADPH  (cytoplasm)
   Genes: YALI0F17644g

253. tyrosine transaminase
   3-(4-hydroxyphenyl)pyruvate + L-glutamate => 2-oxoglutarate + L-tyrosine  (cytoplasm)
   Genes: YALI0C05258g or YALI0E20977g

254. glutamate synthase (NADH2)
   2-oxoglutarate + H+ + L-glutamine + NADH => 2 L-glutamate + NAD  (cytoplasm)
   Genes: YALI0B19998g

255. glutamate 5-kinase
   ATP + L-glutamate => ADP + L-gamma-glutamyl phosphate  (cytoplasm)
   Genes: YALI0A19206g

256. glutamate-5-semialdehyde dehydrogenase
   H+ + L-gamma-glutamyl phosphate + NADPH => L-glutamic 5-semialdehyde + NADP(+) + phosphate  (cytoplasm)
   Genes: YALI0E30481g

257. L-glutamate 5-semialdehyde dehydratase
   L-glutamic 5-semialdehyde <=> 1-pyrroline-5-carboxylate + H+ + H2O  (cytoplasm)
   Evidence: PMID 18846089

258. pyrroline-5-carboxylate reductase
   1-pyrroline-5-carboxylate + 2 H+ + NADPH => L-proline + NADP(+)  (cytoplasm)
   Genes: YALI0B14399g

259. saccharopine dehydrogenase (NADP, L-glutamate forming)
   H+ + L-allysine + L-glutamate + NADPH <=> L-saccharopine + NADP(+) + H2O  (cytoplasm)
   Genes: YALI0D22891g

260. saccharopine dehydrogenase (NAD, L-lysine forming)
   L-saccharopine + NAD + H2O <=> 2-oxoglutarate + H+ + L-lysine + NADH  (cytoplasm)
   Genes: YALI0B15444g

261. isoleucine transaminase
   2-oxoglutarate + L-isoleucine <=> (S)-3-methyl-2-oxopentanoate + L-glutamate  (cytoplasm)
   Genes: YALI0D01265g

262. 3-methyl-2-oxopentanoate decarboxylase
   (S)-3-methyl-2-oxopentanoate + H+ => 2-methylbutanal + CO2  (cytoplasm)
   Genes: YALI0D10131g or YALI0C00253g or YALI0D06930g

263. aldehyde dehydrogenase (2-methylbutanol, NAD)
   2-methylbutanal + H+ + NADH => 2-methylbutanol + NAD  (cytoplasm)
   Genes: YALI0F09603g or YALI0E15818g or YALI0D25630g or YALI0A16379g or YALI0E07766g or YALI0E17787g or YALI0A15147g

264. aldehyde dehydrogenase (2-methylbutanol, NADP)
   2-methylbutanal + H+ + NADPH => 2-methylbutanol + NADP(+)  (cytoplasm)
   Genes: YALI0A16379g or YALI0E12463g or YALI0C00319g or YALI0F18590g or YALI0D25630g or YALI0E07766g or YALI0E17787g or YALI0C06171g or YALI0D01738g or YALI0A15147g or YALI0F25003g or YALI0F08129g or YALI0B08404g or YALI0E19921g or YALI0F29623g or YALI0E18348g or YALI0F06974g or YALI0B21780g or YALI0D04092g or YALI0A15906g or YALI0C13508g or YALI0C09119g or YALI0D07634g or YALI0B07117g or YALI0B15268g or YALI0A19910g

265. sirohydrochlorin dehydrogenase
   NADP(+) + precorrin-2 => H+ + NADPH + sirohydrochlorin  (cytoplasm)
   Genes: YALI0E11385g

266. sirohydrochlorin ferrochetalase
   iron(2+) + sirohydrochlorin => 3 H+ + siroheme  (cytoplasm)
   Genes: YALI0E11385g

267. succinate-semialdehyde dehydrogenase (NADP)
   NADP(+) + succinic semialdehyde + H2O => 2 H+ + NADPH + succinate  (cytoplasm)
   Genes: YALI0F26191g

268. sulfite reductase (NADPH2)
   hydrogen sulfide + 3 NADP(+) + 3 H2O <=> 5 H+ + 3 NADPH + sulphite  (cytoplasm)
   Genes: YALI0E16368g or YALI0D11176g

269. glutamate decarboxylase
   H+ + L-glutamate => CO2 + gamma-aminobutyrate  (cytoplasm)
   Genes: YALI0F08415g

270. glutamate dehydrogenase (NAD)
   L-glutamate + NAD + H2O => 2-oxoglutarate + ammonium + H+ + NADH  (cytoplasm)
   Genes: YALI0E09603g

271. L-erythro-4-hydroxyglutamate:2-oxoglutarate aminotransferase
   2-oxoglutarate + erythro-4-hydroxy-L-glutamic acid => 4-hydroxy-2-oxoglutarate(2-) + L-glutamate  (cytoplasm)
   Genes: YALI0F29337g

272. glutamine synthetase
   ammonium + ATP + L-glutamate => ADP + H+ + L-glutamine + phosphate  (cytoplasm)
   Genes: YALI0F00506g

273. 4-amino-4-deoxychorismate synthase
   chorismate(2-) + L-glutamine => 4-amino-4-deoxychorismate(2-) + L-glutamate  (cytoplasm)
   Genes: YALI0A05379g

274. 4-aminobenzoate synthase
   4-amino-4-deoxychorismate(2-) => 4-aminobenzoate + H+ + pyruvate  (cytoplasm)
   Genes: YALI0D16269g

275. pyruvate carboxylase
   ATP + bicarbonate + pyruvate => ADP + H+ + oxaloacetate(2-) + phosphate  (cytoplasm)
   Genes: YALI0C24101g

276. malate dehydrogenase
   (S)-malate + NAD <=> H+ + NADH + oxaloacetate(2-)  (cytoplasm)
   Genes: YALI0E14190g

277. phosphoenolpyruvate carboxykinase
   ATP + oxaloacetate(2-) => ADP + CO2 + phosphoenolpyruvate  (cytoplasm)
   Genes: YALI0C16995g

278. 3-deoxy-D-arabino-heptulosonate 7-phosphate synthetase
   D-erythrose 4-phosphate(2-) + phosphoenolpyruvate + H2O => 7-phospho-2-dehydro-3-deoxy-D-arabino-heptonic acid + phosphate  (cytoplasm)
   Genes: YALI0C06952g or YALI0B20020g

279. 3-dehydroquinate synthase
   7-phospho-2-dehydro-3-deoxy-D-arabino-heptonic acid => 3-dehydroquinate + phosphate  (cytoplasm)
   Genes: YALI0F12639g

280. 3-dehydroquinate dehydratase
   3-dehydroquinate => 3-dehydroshikimate + H2O  (cytoplasm)
   Genes: YALI0F12639g

281. shikimate dehydrogenase
   3-dehydroshikimate + H+ + NADPH => NADP(+) + shikimate  (cytoplasm)
   Genes: YALI0F12639g

282. shikimate kinase
   ATP + shikimate => 3-phosphoshikimic acid + ADP + H+  (cytoplasm)
   Genes: YALI0F12639g

283. 3-phosphoshikimate 1-carboxyvinyltransferase
   3-phosphoshikimic acid + phosphoenolpyruvate => 5-O-(1-carboxyvinyl)-3-phosphoshikimic acid + phosphate  (cytoplasm)
   Genes: YALI0F12639g

284. chorismate synthase
   5-O-(1-carboxyvinyl)-3-phosphoshikimic acid => chorismate(2-) + phosphate  (cytoplasm)
   Genes: YALI0D17930g

285. anthranilate synthase
   chorismate(2-) + L-glutamine => anthranilate + H+ + L-glutamate + pyruvate  (cytoplasm)
   Genes: YALI0E14751g and YALI0D11110g

286. anthranilate phosphoribosyltransferase
   PRPP + anthranilate => pyrophosphate + N-(5-phospho-beta-D-ribosyl)anthranilate  (cytoplasm)
   Genes: YALI0D27170g

287. phosphoribosylanthranilate isomerase
   N-(5-phospho-beta-D-ribosyl)anthranilate => 1-(2-carboxyphenylamino)-1-deoxy-D-ribulose 5-phosphate  (cytoplasm)
   Genes: YALI0B07667g

288. indole-3-glycerol-phosphate synthase
   1-(2-carboxyphenylamino)-1-deoxy-D-ribulose 5-phosphate + H+ => 1-C-(indol-3-yl)glycerol 3-phosphate + CO2 + H2O  (cytoplasm)
   Genes: YALI0D11110g

289. tryptophan synthase (indoleglycerol phosphate)
   1-C-(indol-3-yl)glycerol 3-phosphate + L-serine => glyceraldehyde 3-phosphate + L-tryptophan + H2O  (cytoplasm)
   Genes: YALI0F24893g

290. fructose-bisphosphate aldolase
   D-fructose 1,6-bisphosphate <=> glyceraldehyde 3-phosphate + dihydroxyacetone phosphate  (cytoplasm)
   Genes: YALI0E26004g

291. glyceraldehyde-3-phosphate dehydrogenase
   glyceraldehyde 3-phosphate + NAD + phosphate <=> 1,3-bisphospho-D-glycerate + H+ + NADH  (cytoplasm)
   Genes: YALI0C06369g

292. diphosphoglyceromutase
   1,3-bisphospho-D-glycerate <=> 2,3-bisphospho-D-glyceric acid + H+  (cytoplasm)
   Genes: YALI0B02728g

293. phosphoglycerate kinase
   3-phosphoglycerate + ATP <=> 1,3-bisphospho-D-glycerate + ADP  (cytoplasm)
   Genes: YALI0D12400g

294. transaldolase
   glyceraldehyde 3-phosphate + sedoheptulose 7-phosphate <=> D-erythrose 4-phosphate(2-) + D-fructose 6-phosphate  (cytoplasm)
   Genes: YALI0F15587g

295. sedoheptulose 1,7-bisphosphate D-glyceraldehyde-3-phosphate-lyase
   sedoheptulose 1,7-bisphosphate <=> D-erythrose 4-phosphate(2-) + dihydroxyacetone phosphate  (cytoplasm)
   Genes: YALI0E26004g

296. transketolase
   D-erythrose 4-phosphate(2-) + D-xylulose 5-phosphate <=> D-fructose 6-phosphate + glyceraldehyde 3-phosphate  (cytoplasm)
   Genes: YALI0E06479g

297. 6-phosphofructo-2-kinase
   ATP + D-fructose 6-phosphate => ADP + beta-D-fructose 2,6-bisphosphate + H+  (cytoplasm)
   Genes: YALI0F27885g or YALI0D21010g

298. fructose-2,6-bisphosphate 2-phosphatase
   beta-D-fructose 2,6-bisphosphate + H2O => D-fructose 6-phosphate + phosphate  (cytoplasm)
   Genes: YALI0E17633g

299. glucose-6-phosphate isomerase
   D-glucose 6-phosphate <=> D-fructose 6-phosphate  (cytoplasm)
   Genes: YALI0F07711g

300. glutamine-fructose-6-phosphate transaminase
   D-fructose 6-phosphate + L-glutamine => alpha-D-glucosamine 6-phosphate + L-glutamate  (cytoplasm)
   Genes: YALI0B21428g

301. glucosamine-6-phosphate deaminase
   alpha-D-glucosamine 6-phosphate + H2O => ammonium + D-fructose 6-phosphate  (cytoplasm)
   Evidence: PMID 369615

302. mannose-6-phosphate isomerase
   D-mannose 6-phosphate <=> D-fructose 6-phosphate  (cytoplasm)
   Genes: YALI0B18348g

303. phosphofructokinase
   ATP + D-fructose 6-phosphate => ADP + D-fructose 1,6-bisphosphate + H+  (cytoplasm)
   Genes: YALI0D16357g

304. fructose-1-phosphate kinase
   ATP + D-fructose 1-phosphate <=> ADP + D-fructose 1,6-bisphosphate + H+  (cytoplasm)
   Evidence: PMID 18846089

305. fructose-bisphosphatase
   D-fructose 1,6-bisphosphate + H2O => D-fructose 6-phosphate + phosphate  (cytoplasm)
   Genes: YALI0A15972g

306. N-acetylglucosamine-6-phosphate synthase
   acetyl-CoA + alpha-D-glucosamine 6-phosphate <=> CoA + H+ + N-acetyl-D-glucosamine 6-phosphate  (cytoplasm)
   Genes: YALI0D20152g

307. phosphoacetylglucosamine mutase
   N-acetyl-D-glucosamine 6-phosphate <=> N-acetyl-alpha-D-glucosamine 1-phosphate  (cytoplasm)
   Genes: YALI0E29579g

308. UDP-N-acetylglucosamine diphosphorylase
   H+ + N-acetyl-alpha-D-glucosamine 1-phosphate + UTP <=> pyrophosphate + UDP-N-acetyl-alpha-D-glucosamine  (cytoplasm)
   Genes: YALI0E03146g

309. chitin synthase
   UDP-N-acetyl-alpha-D-glucosamine => chitin + H+ + UDP  (cytoplasm)
   Genes: YALI0C24354g or YALI0B16324g or YALI0D03179g or YALI0D25938g

310. phosphoglucosamine mutase
   alpha-D-glucosamine 1-phosphate <=> alpha-D-glucosamine 6-phosphate  (cytoplasm)
   Genes: YALI0E29579g

311. histidinol-phosphate transaminase
   3-(imidazol-4-yl)-2-oxopropyl dihydrogen phosphate + L-glutamate => 2-oxoglutarate + L-histidinol phosphate  (cytoplasm)
   Genes: YALI0E01254g

312. leucine transaminase
   2-oxoglutarate + L-leucine <=> 4-methyl-2-oxopentanoate + L-glutamate  (cytoplasm)
   Genes: YALI0D01265g

313. 4-methyl-2-oxopentanoate decarboxylase
   4-methyl-2-oxopentanoate + H+ => 3-methylbutanal + CO2  (cytoplasm)
   Genes: YALI0C00253g or YALI0D06930g

314. aldehyde dehydrogenase (isoamyl alcohol, NAD)
   3-methylbutanal + H+ + NADH => isoamylol + NAD  (cytoplasm)
   Genes: YALI0F09603g or YALI0E15818g or YALI0D25630g or YALI0A16379g or YALI0E07766g or YALI0E17787g or YALI0A15147g

315. aldehyde dehydrogenase (isoamyl alcohol, NADP)
   3-methylbutanal + H+ + NADPH => isoamylol + NADP(+)  (cytoplasm)
   Genes: YALI0E07766g or YALI0D25630g or YALI0A16379g or YALI0E17787g or YALI0A15147g

316. phenylalanine transaminase
   2-oxoglutarate + L-phenylalanine <=> keto-phenylpyruvate + L-glutamate  (cytoplasm)
   Genes: YALI0C05258g or YALI0E20977g

317. phenylpyruvate decarboxylase
   H+ + keto-phenylpyruvate => CO2 + phenylacetaldehyde  (cytoplasm)
   Genes: YALI0D10131g or YALI0C00253g or YALI0D06930g

318. aldehyde dehydrogenase (2-phenylethanol, NAD)
   H+ + NADH + phenylacetaldehyde => 2-phenylethanol + NAD  (cytoplasm)
   Genes: YALI0F09603g or YALI0E15818g or YALI0D25630g or YALI0A16379g or YALI0E07766g or YALI0E17787g or YALI0A15147g

319. aldehyde dehydrogenase (2-phenylethanol, NADP)
   H+ + NADPH + phenylacetaldehyde => 2-phenylethanol + NADP(+)  (cytoplasm)
   Genes: YALI0E07766g or YALI0D25630g or YALI0A16379g or YALI0E17787g or YALI0A15147g

320. aldehyde dehydrogenase (phenylacetaldehyde, NAD)
   NAD + phenylacetaldehyde + H2O => 2 H+ + NADH + phenylacetic acid  (cytoplasm)
   Genes: YALI0B01298g

321. phosphoserine transaminase
   3-phospho-hydroxypyruvate + L-glutamate => 2-oxoglutarate + 3-phospho-serine  (cytoplasm)
   Genes: YALI0F06468g

322. ornithine transaminase
   2-oxoglutarate + ornithine => L-glutamate + L-glutamic 5-semialdehyde  (cytoplasm)
   Genes: YALI0C04433g

323. tryptophan transaminase
   2-oxoglutarate + L-tryptophan <=> indole-3-pyruvate + L-glutamate  (cytoplasm)
   Genes: YALI0C05258g or YALI0E20977g

324. indole-3-pyruvate decarboxylase
   indole-3-pyruvate + H+ <=> CO2 + indol-3-ylacetaldehyde  (cytoplasm)
   Genes: YALI0D10131g or YALI0C00253g or YALI0D06930g

325. aldehyde dehydrogenase (tryptophol, NAD)
   H+ + indol-3-ylacetaldehyde + NADH => NAD + tryptophol  (cytoplasm)
   Genes: YALI0F09603g or YALI0E15818g or YALI0D25630g or YALI0A16379g or YALI0E07766g or YALI0E17787g or YALI0A15147g

326. valine transaminase
   2-oxoglutarate + L-valine <=> 3-methyl-2-oxobutanoate + L-glutamate  (cytoplasm)
   Genes: YALI0D01265g

327. 3-methyl-2-oxobutanoate decarboxylase
   3-methyl-2-oxobutanoate + H+ => CO2 + isobutyraldehyde  (cytoplasm)
   Genes: YALI0D10131g

328. aldehyde dehydrogenase (isobutyl alcohol, NAD)
   H+ + isobutyraldehyde + NADH => isobutanol + NAD  (cytoplasm)
   Genes: YALI0F09603g or YALI0E15818g or YALI0D25630g or YALI0A16379g or YALI0E07766g or YALI0E17787g or YALI0A15147g

329. aldehyde dehydrogenase (isobutyl alcohol, NADP)
   H+ + isobutyraldehyde + NADPH => isobutanol + NADP(+)  (cytoplasm)
   Genes: YALI0E07766g or YALI0D25630g or YALI0A16379g or YALI0E17787g or YALI0A15147g

330. taurine dioxygenase
   2-oxoglutarate + oxygen + taurine => aminoacetaldehyde + CO2 + H+ + succinate + sulphite  (cytoplasm)
   Genes: YALI0F22825g

331. phosphoserine phosphatase (L-serine)
   3-phospho-serine + H2O => L-serine + phosphate  (cytoplasm)
   Genes: YALI0B20438g

332. cystathionine beta-synthase
   L-homocysteine + L-serine => L-cystathionine + H2O  (cytoplasm)
   Genes: YALI0E09108g

333. cystathionine b-lyase
   L-cystathionine + H2O => ammonium + L-homocysteine + pyruvate  (cytoplasm)
   Genes: YALI0C22088g or YALI0F05874g or YALI0D00605g

334. 5-methyltetrahydropteroyltriglutamate-homocysteine S-methyltransferase
   5-methyltetrahydropteroyltri-L-glutamic acid + L-homocysteine => L-methionine + tetrahydropteroyltri-L-glutamic acid  (cytoplasm)
   Genes: YALI0E12683g

335. methionine adenosyltransferase
   ATP + L-methionine + H2O => pyrophosphate + phosphate + S-adenosyl-L-methionine  (cytoplasm)
   Genes: YALI0B14509g

336. adenosylmethionine decarboxylase
   H+ + S-adenosyl-L-methionine => CO2 + S-adenosylmethioninamine  (cytoplasm)
   Genes: YALI0E20361g

337. spermidine synthase
   putrescine + S-adenosylmethioninamine => 5'-S-methyl-5'-thioadenosine + H+ + spermidine  (cytoplasm)
   Genes: YALI0E33143g

338. 5'-methylthioadenosine phosphorylase
   5'-S-methyl-5'-thioadenosine + phosphate => adenine + S-methyl-5-thio-alpha-D-ribose 1-phosphate  (cytoplasm)
   Genes: YALI0B13420g

339. adenine phosphoribosyltransferase
   PRPP + adenine <=> AMP + pyrophosphate  (cytoplasm)
   Genes: YALI0D05797g

340. purine-nucleoside phosphorylase (adenosine)
   adenosine + phosphate <=> adenine + alpha-D-ribose 1-phosphate  (cytoplasm)
   Genes: YALI0F30129g

341. phosphopentomutase
   alpha-D-ribose 1-phosphate <=> ribose-5-phosphate  (cytoplasm)
   Genes: YALI0E02090g

342. ribose-5-phosphate isomerase
   ribose-5-phosphate <=> D-ribulose 5-phosphate  (cytoplasm)
   Genes: YALI0B06941g

343. ribulose 5-phosphate 3-epimerase
   D-ribulose 5-phosphate <=> D-xylulose 5-phosphate  (cytoplasm)
   Genes: YALI0C11880g

344. thiazole phosphate synthesis (xylulose 5-phosphate)
   D-xylulose 5-phosphate + L-glycine + H+ + L-cysteine + O-acetyl-L-homoserine => 4-methyl-5-(2-phosphonooxyethyl)thiazole + acetate + ammonium + CO2 + gamma-aminobutyrate + pyruvate + 3 H2O  (cytoplasm)
   Evidence: PMID 18846089

345. pyruvate decarboxylase
   H+ + pyruvate => acetaldehyde + CO2  (cytoplasm)
   Genes: YALI0D10131g

346. acetaldehyde condensation
   2 acetaldehyde => (R)-acetoin  (cytoplasm)
   Genes: YALI0D10131g

347. alcohol dehydrogenase (ethanol)
   ethanol + NAD <=> acetaldehyde + H+ + NADH  (cytoplasm)
   Genes: YALI0F09603g or YALI0E15818g or YALI0D25630g or YALI0A16379g or YALI0E07766g or YALI0E17787g or YALI0A15147g

348. pyruvate decarboxylase (acetoin-forming)
   acetaldehyde + H+ + pyruvate => (R)-acetoin + CO2  (cytoplasm)
   Genes: YALI0D10131g

349. transketolase
   ribose-5-phosphate + D-xylulose 5-phosphate <=> glyceraldehyde 3-phosphate + sedoheptulose 7-phosphate  (cytoplasm)
   Genes: YALI0E06479g

350. triose-phosphate isomerase
   dihydroxyacetone phosphate <=> glyceraldehyde 3-phosphate  (cytoplasm)
   Genes: YALI0F05214g

351. phosphofructokinase (s7p)
   ATP + sedoheptulose 7-phosphate => ADP + H+ + sedoheptulose 1,7-bisphosphate  (cytoplasm)
   Genes: YALI0D16357g

352. thiazole phosphate synthesis (ribose 5-phosphate)
   ribose-5-phosphate + L-glycine + H+ + L-cysteine + O-acetyl-L-homoserine => 4-methyl-5-(2-phosphonooxyethyl)thiazole + acetate + ammonium + CO2 + gamma-aminobutyrate + pyruvate + 3 H2O  (cytoplasm)
   Evidence: PMID 18846089

353. yUMP synthetase
   ribose-5-phosphate + uracil <=> pseudouridine 5'-phosphate + H2O  (cytoplasm)
   Genes: YALI0F18216g or YALI0D25234g or YALI0C12749g

354. phosphoribosylpyrophosphate synthetase
   ribose-5-phosphate + ATP <=> PRPP + AMP + H+  (cytoplasm)
   Genes: (YALI0B13552g and YALI0F25047g) or (YALI0B00836g and YALI0E32351g)

355. ATP phosphoribosyltransferase
   PRPP + ATP => 5-phosphoribosyl-ATP + pyrophosphate  (cytoplasm)
   Genes: YALI0C05170g

356. phosphoribosyl-ATP pyrophosphatase
   5-phosphoribosyl-ATP + H2O => 1-(5-phosphoribosyl)-5'-AMP + pyrophosphate + H+  (cytoplasm)
   Genes: YALI0A15950g

357. phosphoribosyl-AMP cyclohydrolase
   1-(5-phosphoribosyl)-5'-AMP + H2O => 1-(5-phospho-D-ribosyl)-5-[(5-phospho-D-ribosylamino)methylideneamino]imidazole-4-carboxamide  (cytoplasm)
   Genes: YALI0A15950g

358. 1-(5-phosphoribosyl)-5-[(5-phosphoribosylamino)methylideneamino)imidazole-4-carboxamide isomerase
   1-(5-phospho-D-ribosyl)-5-[(5-phospho-D-ribosylamino)methylideneamino]imidazole-4-carboxamide => 5-[(5-phospho-1-deoxy-D-ribulos-1-ylamino)methylideneamino]-1-(5-phospho-D-ribosyl)imidazole-4-carboxamide  (cytoplasm)
   Genes: YALI0F05192g

359. Imidazole-glycerol-3-phosphate synthase
   5-[(5-phospho-1-deoxy-D-ribulos-1-ylamino)methylideneamino]-1-(5-phospho-D-ribosyl)imidazole-4-carboxamide + L-glutamine => AICAR + D-erythro-1-(imidazol-4-yl)glycerol 3-phosphate + H+ + L-glutamate  (cytoplasm)
   Genes: YALI0C07128g

360. imidazoleglycerol-phosphate dehydratase
   D-erythro-1-(imidazol-4-yl)glycerol 3-phosphate => 3-(imidazol-4-yl)-2-oxopropyl dihydrogen phosphate + H2O  (cytoplasm)
   Genes: YALI0E33957g

361. phosphoribosylpyrophosphate amidotransferase
   PRPP + L-glutamine + H2O => 5-phosphoribosylamine + pyrophosphate + L-glutamate  (cytoplasm)
   Genes: YALI0B15304g

362. phosphoribosylglycinamidine synthetase
   5-phosphoribosylamine + ATP + L-glycine <=> ADP + H+ + 5-phospho-ribosyl-glycineamide + phosphate  (cytoplasm)
   Genes: YALI0F21010g

363. guanine phosphoribosyltransferase
   PRPP + guanine <=> pyrophosphate + GMP  (cytoplasm)
   Genes: YALI0E16753g

364. 5'-nucleotidase (GMP)
   GMP + H2O => guanosine + phosphate  (cytoplasm)
   Evidence: PMID 18846089

365. gnnuc
   guanosine + H2O => D-ribose + guanine  (cytoplasm)
   Genes: YALI0F03597g

366. ribokinase
   ATP + D-ribose => ADP + ribose-5-phosphate + H+  (cytoplasm)
   Genes: YALI0B14927g

367. guanine deaminase
   guanine + H+ + H2O => 9H-xanthine + ammonium  (cytoplasm)
   Genes: YALI0E25740g

368. purine-nucleoside phosphorylase (Xanthosine)
   phosphate + xanthosine <=> 9H-xanthine + alpha-D-ribose 1-phosphate  (cytoplasm)
   Genes: YALI0F30129g

369. xanthine phosphoribosyltransferase
   PRPP + 9H-xanthine => xanthosine-5-phosphate + pyrophosphate  (cytoplasm)
   Genes: YALI0E16753g

370. 5'-nucleotidase (XMP)
   xanthosine-5-phosphate + H2O => phosphate + xanthosine  (cytoplasm)
   Evidence: PMID 18846089

371. GMP synthase
   xanthosine-5-phosphate + ATP + L-glutamine + H2O => AMP + pyrophosphate + GMP + 2 H+ + L-glutamate  (cytoplasm)
   Genes: YALI0B16104g

372. guanylate kinase
   ATP + GMP <=> ADP + GDP  (cytoplasm)
   Genes: YALI0C16434g

373. guanylate kinase (GMP:dATP)
   dATP + GMP <=> dADP + GDP  (cytoplasm)
   Genes: YALI0C16434g

374. deoxyadenylate kinase
   ATP + dAMP <=> ADP + dADP  (cytoplasm)
   Evidence: PMID 18846089

375. nucleoside diphosphate kinase
   ATP + dADP <=> ADP + dATP  (cytoplasm)
   Genes: YALI0F09229g

376. ribonucleotide reductase
   ADP + TRX1 <=> dADP + H2O + YLR043C disulphide  (cytoplasm)
   Genes: (YALI0F31735g or YALI0B03630g) and YALI0F01496g

377. thioredoxin reductase (NADPH)
   H+ + NADPH + YLR043C disulphide => NADP(+) + TRX1  (cytoplasm)
   Genes: YALI0D27126g and YALI0F01496g

378. hydrogen peroxide reductase (thioredoxin)
   hydrogen peroxide + TRX1 => 2 H2O + YLR043C disulphide  (cytoplasm)
   Genes: YALI0B15125g and YALI0F01496g

379. ribonucleotide reductase
   CDP + TRX1 <=> dCDP + H2O + YLR043C disulphide  (cytoplasm)
   Genes: (YALI0F31735g or YALI0B03630g) and YALI0F01496g

380. cytidylate kinase (dCMP)
   ATP + dCMP <=> ADP + dCDP  (cytoplasm)
   Evidence: PMID 18846089

381. nucleoside diphosphate kinase
   ATP + dCDP <=> ADP + dCTP  (cytoplasm)
   Genes: YALI0F09229g

382. dCTP deaminase
   dCTP + H+ + H2O => ammonium + dUTP  (cytoplasm)
   Genes: YALI0C23210g

383. dUTP diphosphatase
   dUTP + H2O => pyrophosphate + dUMP + H+  (cytoplasm)
   Genes: YALI0F19448g

384. 5'-nucleotidase (dUMP)
   dUMP + H2O => 2'-deoxyuridine + phosphate  (cytoplasm)
   Evidence: PMID 18846089

385. deoxyuridine kinase (ATP:deoxyuridine)
   2'-deoxyuridine + ATP => ADP + dUMP + H+  (cytoplasm)
   Evidence: PMID 18846089

386. dCMP deaminase
   dCMP + H+ + H2O <=> ammonium + dUMP  (cytoplasm)
   Genes: YALI0C23210g

387. thymidylate synthase
   5,10-methylenetetrahydrofolate(2-) + dUMP => dihydrofolic acid + dTMP  (cytoplasm)
   Genes: YALI0C10901g

388. 5'-nucleotidase (dTMP)
   dTMP + H2O => phosphate + thymidine  (cytoplasm)
   Evidence: PMID 18846089

389. thymidine kinase (ATP:thymidine)
   ATP + thymidine => ADP + dTMP + H+  (cytoplasm)
   Evidence: PMID 18846089

390. dTMP kinase
   ATP + dTMP <=> ADP + dTDP  (cytoplasm)
   Genes: YALI0C13354g

391. nucleoside diphosphate kinase
   ATP + dTDP <=> ADP + dTTP  (cytoplasm)
   Genes: YALI0F09229g

392. ribonucleotide reductase
   TDP + TRX1 <=> dTDP + H2O + YLR043C disulphide  (cytoplasm)
   Genes: (YALI0F31735g or YALI0B03630g) and YALI0F01496g

393. ribonucleotide reductase
   GDP + TRX1 <=> dGDP + H2O + YLR043C disulphide  (cytoplasm)
   Genes: (YALI0F31735g or YALI0B03630g) and YALI0F01496g

394. deoxyguanylate kinase (dGMP:ATP)
   ATP + dGMP <=> ADP + dGDP  (cytoplasm)
   Genes: YALI0C16434g

395. nucleoside-diphosphatase (dGDP)
   dGDP + H2O => dGMP + H+ + phosphate  (cytoplasm)
   Evidence: PMID 18846089

396. 5'-nucleotidase (dGMP)
   dGMP + H2O => 2'-deoxyguanosine + phosphate  (cytoplasm)
   Evidence: PMID 18846089

397. nucleoside diphosphate kinase
   ATP + dGDP <=> ADP + dGTP  (cytoplasm)
   Genes: YALI0F09229g

398. nucleoside-triphosphatase (dGTP)
   dGTP + H2O => dGDP + H+ + phosphate  (cytoplasm)
   Evidence: PMID 18846089

399. uridylate kinase (dUMP)
   ATP + dUMP <=> ADP + dUDP  (cytoplasm)
   Genes: YALI0F09339g

400. phosphoadenylyl-sulfate reductase (thioredoxin)
   3'-phospho-5'-adenylyl sulfate + TRX1 => adenosine 3',5'-bismonophosphate + 2 H+ + sulphite + YLR043C disulphide  (cytoplasm)
   Genes: YALI0F01496g and YALI0B08140g

401. 3',5'-bisphosphate nucleotidase
   adenosine 3',5'-bismonophosphate + H2O => AMP + phosphate  (cytoplasm)
   Genes: YALI0F27665g

402. ribonucleoside-triphosphate reductase (ATP)
   ATP + TRX1 => dATP + H2O + YLR043C disulphide  (cytoplasm)
   Genes: YALI0F01496g

403. ribonucleoside-triphosphate reductase (CTP)
   CTP + TRX1 => dCTP + H2O + YLR043C disulphide  (cytoplasm)
   Genes: YALI0F01496g

404. ribonucleoside-triphosphate reductase (GTP)
   GTP + TRX1 => dGTP + H2O + YLR043C disulphide  (cytoplasm)
   Genes: YALI0F01496g